Glucose (part 4 of 16)
Mus musculus, Comparative Toxicogenomics Database, MeSH D005947

- [lard co-treated with Cholesterol, Dietary co-treated with Dietary Sucrose co-treated with Fructose co-treated with Glucose co-treated with Glyphosate] results in increased expression of DHX58 mRNA (PMID 37567420)
- [lard co-treated with Cholesterol, Dietary co-treated with Dietary Sucrose co-treated with Fructose co-treated with Glucose] results in increased expression of DIAPH3 mRNA (PMID 37567420)
- [lard co-treated with Cholesterol, Dietary co-treated with Dietary Sucrose co-treated with Fructose co-treated with Glucose co-treated with Glyphosate] results in decreased expression of DIRAS2 mRNA (PMID 37567420)
- [lard co-treated with Cholesterol, Dietary co-treated with Dietary Sucrose co-treated with Fructose co-treated with Glucose co-treated with Herbicides] results in increased expression of DISC1 mRNA (PMID 37567420)
- [lard co-treated with Cholesterol, Dietary co-treated with Dietary Sucrose co-treated with Fructose co-treated with Glucose] results in decreased expression of DISC1 mRNA (PMID 37567420)
- fucoxanthin inhibits the reaction [Glucose results in increased expression of DISP2 mRNA] (PMID 33448797)
- [lard co-treated with Cholesterol, Dietary co-treated with Dietary Sucrose co-treated with Fructose co-treated with Glucose co-treated with Herbicides] results in increased expression of DLK1 mRNA (PMID 37567420)
- fucoxanthin inhibits the reaction [Glucose results in decreased expression of DMTN mRNA] (PMID 33448797)
- [lard co-treated with Cholesterol, Dietary co-treated with Dietary Sucrose co-treated with Fructose co-treated with Glucose co-treated with Glyphosate] results in increased expression of DNASE1L3 mRNA (PMID 37567420)
- [lard co-treated with Cholesterol, Dietary co-treated with Dietary Sucrose co-treated with Fructose co-treated with Glucose co-treated with 2,4-Dichlorophenoxyacetic Acid] results in decreased expression of DOK7 mRNA (PMID 37567420)
- [lard co-treated with Cholesterol, Dietary co-treated with Dietary Sucrose co-treated with Fructose co-treated with Glucose co-treated with Glyphosate] results in decreased expression of DPP6 mRNA (PMID 37567420)
- [lard co-treated with Cholesterol, Dietary co-treated with Dietary Sucrose co-treated with Fructose co-treated with Glucose] results in decreased expression of DSCAML1 mRNA (PMID 37567420)
- fucoxanthin inhibits the reaction [Glucose results in decreased expression of DUSP13B mRNA] (PMID 33448797)
- [lard co-treated with Cholesterol, Dietary co-treated with Dietary Sucrose co-treated with Fructose co-treated with Glucose co-treated with 2,4-Dichlorophenoxyacetic Acid] results in increased expression of DUSP5 mRNA (PMID 37567420)
- [lard co-treated with Cholesterol, Dietary co-treated with Dietary Sucrose co-treated with Fructose co-treated with Glucose] results in increased expression of EDARADD mRNA (PMID 37567420)
- Resveratrol inhibits the reaction [Glucose results in decreased phosphorylation of EEF2 protein] (PMID 19765649)
- Resveratrol inhibits the reaction [Glucose results in increased phosphorylation of EEF2K protein] (PMID 19765649)
- [lard co-treated with Cholesterol, Dietary co-treated with Dietary Sucrose co-treated with Fructose co-treated with Glucose co-treated with Glyphosate] results in decreased expression of EFHC1 mRNA (PMID 37567420)
- [lard co-treated with Cholesterol, Dietary co-treated with Dietary Sucrose co-treated with Fructose co-treated with Glucose co-treated with Herbicides] results in increased expression of EGR1 mRNA (PMID 37567420)
- [lard co-treated with Cholesterol, Dietary co-treated with Dietary Sucrose co-treated with Fructose co-treated with Glucose] results in increased expression of EGR2 mRNA (PMID 37567420)
- [lard co-treated with Cholesterol, Dietary co-treated with Dietary Sucrose co-treated with Fructose co-treated with Glucose] results in decreased expression of EHHADH mRNA (PMID 37567420)
- [imeglimin co-treated with Glucose] inhibits the reaction [Thapsigargin results in increased phosphorylation of EIF2A protein] (PMID 34588186)
- acetyl-aspartyl-glutamyl-valyl-aspartal inhibits the reaction [Glucose results in increased phosphorylation of EIF2AK2 protein] (PMID 18973755)
- Glucose promotes the reaction [EIF2AK2 protein results in increased activity of MAPK14 protein] (PMID 18973755)
- acetyl-aspartyl-glutamyl-valyl-aspartal inhibits the reaction [Glucose results in increased phosphorylation of EIF2S1 protein] (PMID 18973755)
- Glucose promotes the reaction [EIF4E protein binds to EIF4G1 protein] (PMID 19765649)
- Resveratrol inhibits the reaction [Glucose promotes the reaction [EIF4E protein binds to EIF4G1 protein]] (PMID 19765649)
- Resveratrol inhibits the reaction [Glucose results in increased phosphorylation of EIF4E protein] (PMID 19765649)
- fucoxanthin inhibits the reaction [Glucose results in increased expression of ELAPOR1 mRNA] (PMID 33448797)
- [lard co-treated with Cholesterol, Dietary co-treated with Dietary Sucrose co-treated with Fructose co-treated with Glucose co-treated with Herbicides] results in decreased expression of EMC1 mRNA (PMID 37567420)
- [lard co-treated with Cholesterol, Dietary co-treated with Dietary Sucrose co-treated with Fructose co-treated with Glucose] results in decreased expression of ENKUR mRNA (PMID 37567420)
- [lard co-treated with Cholesterol, Dietary co-treated with Dietary Sucrose co-treated with Fructose co-treated with Glucose] results in decreased expression of ENTPD4 mRNA (PMID 37567420)
- [lard co-treated with Cholesterol, Dietary co-treated with Dietary Sucrose co-treated with Fructose co-treated with Glucose] results in decreased expression of EPB42 mRNA (PMID 37567420)
- [lard co-treated with Cholesterol, Dietary co-treated with Dietary Sucrose co-treated with Fructose co-treated with Glucose] results in decreased expression of EPOP mRNA (PMID 37567420)
- [lard co-treated with Cholesterol, Dietary co-treated with Dietary Sucrose co-treated with Fructose co-treated with Glucose] results in increased expression of EPPK1 mRNA (PMID 37567420)
- [lard co-treated with Cholesterol, Dietary co-treated with Dietary Sucrose co-treated with Fructose co-treated with Glucose co-treated with Glyphosate] results in increased expression of EPSTI1 mRNA (PMID 37567420)
- [imeglimin co-treated with Glucose] results in increased expression of ERN1 mRNA (PMID 34588186)
- [lard co-treated with Cholesterol, Dietary co-treated with Dietary Sucrose co-treated with Fructose co-treated with Glucose] results in decreased expression of ERN2 mRNA (PMID 37567420)
- [imeglimin co-treated with Glucose] results in increased expression of ERO1A mRNA (PMID 34588186)
- fucoxanthin inhibits the reaction [Glucose results in increased expression of ESRP1 mRNA] (PMID 33448797)
- Resveratrol inhibits the reaction [Glucose results in decreased expression of ESRRA protein] (PMID 23090186)
- Eucalyptol inhibits the reaction [Glucose results in decreased expression of EZR protein] (PMID 31483951)
- [lard co-treated with Cholesterol, Dietary co-treated with Dietary Sucrose co-treated with Fructose co-treated with Glucose co-treated with Glyphosate] results in increased expression of F13A1 mRNA (PMID 37567420)
- [lard co-treated with Cholesterol, Dietary co-treated with Dietary Sucrose co-treated with Fructose co-treated with Glucose] results in increased expression of F7 mRNA (PMID 37567420)
- [Glucose deficiency co-treated with Clofibrate co-treated with Oleic Acid] results in increased expression of FABP4 mRNA (PMID 8536680)
- [Glucose deficiency co-treated with Clofibrate] results in increased expression of FABP4 mRNA (PMID 8536680)
- [Glucose deficiency co-treated with Oleic Acid] results in increased expression of FABP4 mRNA (PMID 8536680)
- [lard co-treated with Cholesterol, Dietary co-treated with Dietary Sucrose co-treated with Fructose co-treated with Glucose co-treated with Glyphosate] results in increased expression of FAM136B-PS mRNA (PMID 37567420)
- [lard co-treated with Cholesterol, Dietary co-treated with Dietary Sucrose co-treated with Fructose co-treated with Glucose] results in decreased expression of FAM136B-PS mRNA (PMID 37567420)
- [lard co-treated with Cholesterol, Dietary co-treated with Dietary Sucrose co-treated with Fructose co-treated with Glucose co-treated with 2,4-Dichlorophenoxyacetic Acid] results in increased expression of FAM163A mRNA (PMID 37567420)
- [lard co-treated with Cholesterol, Dietary co-treated with Dietary Sucrose co-treated with Fructose co-treated with Glucose] results in increased expression of FAM163B mRNA (PMID 37567420)
- [lard co-treated with Cholesterol, Dietary co-treated with Dietary Sucrose co-treated with Fructose co-treated with Glucose] results in increased expression of FAM167A mRNA (PMID 37567420)
- [lard co-treated with Cholesterol, Dietary co-treated with Dietary Sucrose co-treated with Fructose co-treated with Glucose co-treated with Herbicides] results in increased expression of FAM178B mRNA (PMID 37567420)
- fucoxanthin inhibits the reaction [Glucose results in decreased expression of FAM78B mRNA] (PMID 33448797)
- fucoxanthin inhibits the reaction [Glucose results in increased expression of FAM83C mRNA] (PMID 33448797)
- fucoxanthin inhibits the reaction [Glucose results in decreased expression of FAM98C mRNA] (PMID 33448797)
- [lard co-treated with Cholesterol, Dietary co-treated with Dietary Sucrose co-treated with Fructose co-treated with Glucose co-treated with Glyphosate] results in increased expression of FASL mRNA (PMID 37567420)
- [lard co-treated with Cholesterol, Dietary co-treated with Dietary Sucrose co-treated with Fructose co-treated with Glucose co-treated with Glyphosate] results in decreased expression of FAT3 mRNA (PMID 37567420)
- [lard co-treated with Cholesterol, Dietary co-treated with Dietary Sucrose co-treated with Fructose co-treated with Glucose] results in increased expression of FAT3 mRNA (PMID 37567420)
- [lard co-treated with Cholesterol, Dietary co-treated with Dietary Sucrose co-treated with Fructose co-treated with Glucose] results in increased expression of FAXC mRNA (PMID 37567420)
- fucoxanthin inhibits the reaction [Glucose results in decreased expression of FBP2 mRNA] (PMID 33448797)
- FBXO32 protein affects the reaction [Glucose results in decreased expression of KCNN2 protein] (PMID 30635400)
- [lard co-treated with Cholesterol, Dietary co-treated with Dietary Sucrose co-treated with Fructose co-treated with Glucose] results in decreased expression of FBXO47 mRNA (PMID 37567420)
- [lard co-treated with Cholesterol, Dietary co-treated with Dietary Sucrose co-treated with Fructose co-treated with Glucose co-treated with 2,4-Dichlorophenoxyacetic Acid] results in increased expression of FBXO48 mRNA (PMID 37567420)
- [lard co-treated with Cholesterol, Dietary co-treated with Dietary Sucrose co-treated with Fructose co-treated with Glucose] results in decreased expression of FBXO48 mRNA (PMID 37567420)
- [lard co-treated with Cholesterol, Dietary co-treated with Dietary Sucrose co-treated with Fructose co-treated with Glucose co-treated with Glyphosate] results in increased expression of FCGR4 mRNA (PMID 37567420)
- fucoxanthin inhibits the reaction [Glucose results in decreased expression of FCHO1 mRNA] (PMID 33448797)
- [lard co-treated with Cholesterol, Dietary co-treated with Dietary Sucrose co-treated with Fructose co-treated with Glucose] results in decreased expression of FCRLB mRNA (PMID 37567420)
- [lard co-treated with Cholesterol, Dietary co-treated with Dietary Sucrose co-treated with Fructose co-treated with Glucose co-treated with Herbicides] results in decreased expression of FEN1 mRNA (PMID 37567420)
- [lard co-treated with Cholesterol, Dietary co-treated with Dietary Sucrose co-treated with Fructose co-treated with Glucose co-treated with 2,4-Dichlorophenoxyacetic Acid] results in decreased expression of FENDRR mRNA (PMID 37567420)
- FFAR1 protein affects the reaction [Palmitic Acid promotes the reaction [Glucose results in increased secretion of INS1 protein]] (PMID 37217659)
- [FFAR1 protein affects the susceptibility to Dietary Fats] affects the reaction [Glucose results in increased secretion of INS1 protein] (PMID 37217659)
- [lard co-treated with Cholesterol, Dietary co-treated with Dietary Sucrose co-treated with Fructose co-treated with Glucose co-treated with 2,4-Dichlorophenoxyacetic Acid] results in increased expression of FFAR3 mRNA (PMID 37567420)
- [lard co-treated with Cholesterol, Dietary co-treated with Dietary Sucrose co-treated with Fructose co-treated with Glucose] results in decreased expression of FFAR3 mRNA (PMID 37567420)
- fucoxanthin inhibits the reaction [Glucose results in decreased expression of FGF1 mRNA] (PMID 33448797)
- FGF21 protein affects the uptake of Glucose (PMID 15902306)
- indolo(3,2-b)carbazole inhibits the reaction [Glucose deficiency results in increased expression of FGF21 mRNA] (PMID 27226639)
- Tetrachlorodibenzodioxin inhibits the reaction [Glucose deficiency results in increased expression of FGF21 mRNA] (PMID 27226639)
- FGF7 protein affects the transport of Glucose (PMID 12757114)
- [lard co-treated with Cholesterol, Dietary co-treated with Dietary Sucrose co-treated with Fructose co-treated with Glucose] results in increased expression of FGG mRNA (PMID 37567420)
- fucoxanthin inhibits the reaction [Glucose results in increased expression of FGL2 mRNA] (PMID 33448797)
- [lard co-treated with Cholesterol, Dietary co-treated with Dietary Sucrose co-treated with Fructose co-treated with Glucose co-treated with 2,4-Dichlorophenoxyacetic Acid] results in decreased expression of FHAD1 mRNA (PMID 37567420)
- [lard co-treated with Cholesterol, Dietary co-treated with Dietary Sucrose co-treated with Fructose co-treated with Glucose co-treated with 2,4-Dichlorophenoxyacetic Acid] results in decreased expression of FLG mRNA (PMID 37567420)
- [lard co-treated with Cholesterol, Dietary co-treated with Dietary Sucrose co-treated with Fructose co-treated with Glucose] results in decreased expression of FMO3 mRNA (PMID 37567420)
- 2-(4-morpholinyl)-8-phenyl-4H-1-benzopyran-4-one inhibits the reaction [SMARCA4A protein inhibits the reaction [Glucose results in increased expression of FN1 mRNA]] (PMID 33270355)
- 2-(4-morpholinyl)-8-phenyl-4H-1-benzopyran-4-one inhibits the reaction [SMARCA4A protein inhibits the reaction [Glucose results in increased expression of FN1 protein]] (PMID 33270355)
- Enalaprilat inhibits the reaction [Glucose results in increased expression of FN1 mRNA] (PMID 14520012)
- NFE2L2 protein affects the reaction [SMARCA4A protein inhibits the reaction [Glucose results in increased expression of FN1 mRNA]] (PMID 33270355)
- Resveratrol inhibits the reaction [Glucose results in increased expression of FN1 protein] (PMID 19765649)
- SMARCA4A protein inhibits the reaction [Glucose results in increased expression of FN1 mRNA] (PMID 33270355)
- SMARCA4A protein inhibits the reaction [Glucose results in increased expression of FN1 protein] (PMID 33270355)
- TXNIP promotes the reaction [Glucose results in increased expression of FN1 mRNA] (PMID 17178593)
- [Metformin co-treated with Glucose] affects the localization of FOXA2 protein (PMID 16489446)
- [lard co-treated with Cholesterol, Dietary co-treated with Dietary Sucrose co-treated with Fructose co-treated with Glucose co-treated with Herbicides] results in increased expression of FOXA3 mRNA (PMID 37567420)
- [imeglimin co-treated with Glucose] results in increased expression of FOXD2 mRNA (PMID 34588186)
- [lard co-treated with Cholesterol, Dietary co-treated with Dietary Sucrose co-treated with Fructose co-treated with Glucose] results in increased expression of FOXF2 mRNA (PMID 37567420)
- 2-(4-morpholinyl)-8-phenyl-4H-1-benzopyran-4-one inhibits the reaction [Calcitriol inhibits the reaction [Glucose results in decreased phosphorylation of and affects the localization of FOXO1 protein]] (PMID 33450223)
- Acetylcysteine inhibits the reaction [Glucose affects the localization of FOXO1 protein] (PMID 33450223)
- Calcitriol inhibits the reaction [Glucose results in decreased phosphorylation of and affects the localization of FOXO1 protein] (PMID 33450223)
- FOXO1 protein inhibits the reaction [Calcitriol inhibits the reaction [Glucose results in decreased expression of RUNX2 mRNA]] (PMID 33450223)
- FOXO1 protein inhibits the reaction [Calcitriol inhibits the reaction [Glucose results in decreased expression of RUNX2 protein]] (PMID 33450223)
- Glucose results in decreased phosphorylation of and affects the localization of FOXO1 protein (PMID 33450223)
- Glucose affects the phosphorylation of and affects the activity of FOXO3 protein (PMID 20370652)
- Resveratrol inhibits the reaction [Glucose results in increased phosphorylation of FOXO3 protein] (PMID 23090186)
- [[Resveratrol results in increased activity of SIRT1 protein] which results in increased phosphorylation of and results in decreased activity of FOXO3 protein] which results in decreased susceptibility to Glucose (PMID 20370652)
- FRK protein inhibits the reaction [Glucose results in increased secretion of INS1 protein] (PMID 17179392)
- [lard co-treated with Cholesterol, Dietary co-treated with Dietary Sucrose co-treated with Fructose co-treated with Glucose] results in increased expression of FRMD3 mRNA (PMID 37567420)
- [lard co-treated with Cholesterol, Dietary co-treated with Dietary Sucrose co-treated with Fructose co-treated with Glucose] results in decreased expression of FRMPD3 mRNA (PMID 37567420)
- [lard co-treated with Cholesterol, Dietary co-treated with Dietary Sucrose co-treated with Fructose co-treated with Glucose co-treated with Glyphosate] results in decreased expression of FSBP mRNA (PMID 37567420)
- [lard co-treated with Cholesterol, Dietary co-treated with Dietary Sucrose co-treated with Fructose co-treated with Glucose co-treated with Herbicides] results in increased expression of FSIP1 mRNA (PMID 37567420)
- FTH1 protein inhibits the reaction [Glucose results in increased abundance of Reactive Oxygen Species] (PMID 18931039)
- [lard co-treated with Cholesterol, Dietary co-treated with Dietary Sucrose co-treated with Fructose co-treated with Glucose] results in decreased expression of FUT1 mRNA (PMID 37567420)
- [lard co-treated with Cholesterol, Dietary co-treated with Dietary Sucrose co-treated with Fructose co-treated with Glucose co-treated with Glyphosate] results in decreased expression of FUT2 mRNA (PMID 37567420)
- [lard co-treated with Cholesterol, Dietary co-treated with Dietary Sucrose co-treated with Fructose co-treated with Glucose] results in increased expression of FUT2 mRNA (PMID 37567420)
- fucoxanthin inhibits the reaction [Glucose results in increased expression of FV1 mRNA] (PMID 33448797)
- [Glucose co-treated with S 4048] results in increased expression of G6PC1 mRNA (PMID 31974165)
- fucoxanthin inhibits the reaction [Glucose results in decreased expression of G6PD2 mRNA] (PMID 33448797)
- [lard co-treated with Cholesterol, Dietary co-treated with Dietary Sucrose co-treated with Fructose co-treated with Glucose] results in decreased expression of GABBR2 mRNA (PMID 37567420)
- [lard co-treated with Cholesterol, Dietary co-treated with Dietary Sucrose co-treated with Fructose co-treated with Glucose] results in increased expression of GABRP mRNA (PMID 37567420)
- [lard co-treated with Cholesterol, Dietary co-treated with Dietary Sucrose co-treated with Fructose co-treated with Glucose] results in decreased expression of GABRQ mRNA (PMID 37567420)
- [lard co-treated with Cholesterol, Dietary co-treated with Dietary Sucrose co-treated with Fructose co-treated with Glucose co-treated with 2,4-Dichlorophenoxyacetic Acid] results in decreased expression of GALNT16 mRNA (PMID 37567420)
- [lard co-treated with Cholesterol, Dietary co-treated with Dietary Sucrose co-treated with Fructose co-treated with Glucose co-treated with 2,4-Dichlorophenoxyacetic Acid] results in increased expression of GALNT2 mRNA (PMID 37567420)
- [lard co-treated with Cholesterol, Dietary co-treated with Dietary Sucrose co-treated with Fructose co-treated with Glucose co-treated with Glyphosate] results in increased expression of GALNT6 mRNA (PMID 37567420)
- [lard co-treated with Cholesterol, Dietary co-treated with Dietary Sucrose co-treated with Fructose co-treated with Glucose] results in increased expression of GAPDH mRNA (PMID 37567420)
- PARP1 protein affects the reaction [Glucose results in increased ADP-ribosylation of GAPDH protein] (PMID 14523042)
- fucoxanthin inhibits the reaction [Glucose results in decreased expression of GASK1B mRNA] (PMID 33448797)
- GATA4 protein results in increased metabolism of Glucose (PMID 34087332)
- [lard co-treated with Cholesterol, Dietary co-treated with Dietary Sucrose co-treated with Fructose co-treated with Glucose co-treated with Glyphosate] results in increased expression of GBP2 mRNA (PMID 37567420)
- [lard co-treated with Cholesterol, Dietary co-treated with Dietary Sucrose co-treated with Fructose co-treated with Glucose co-treated with Glyphosate] results in increased expression of GBP3 mRNA (PMID 37567420)
- [lard co-treated with Cholesterol, Dietary co-treated with Dietary Sucrose co-treated with Fructose co-treated with Glucose co-treated with Glyphosate] results in increased expression of GBP4 mRNA (PMID 37567420)
- [lard co-treated with Cholesterol, Dietary co-treated with Dietary Sucrose co-treated with Fructose co-treated with Glucose co-treated with Glyphosate] results in increased expression of GBP7 mRNA (PMID 37567420)
- fucoxanthin inhibits the reaction [Glucose results in decreased expression of GBP8 mRNA] (PMID 33448797)
- [lard co-treated with Cholesterol, Dietary co-treated with Dietary Sucrose co-treated with Fructose co-treated with Glucose co-treated with Glyphosate] results in increased expression of GBP8 mRNA (PMID 37567420)
- [lard co-treated with Cholesterol, Dietary co-treated with Dietary Sucrose co-treated with Fructose co-treated with Glucose] results in increased expression of GC mRNA (PMID 37567420)
- [GCG protein modified form binds to and results in increased activity of GLP1R protein] promotes the reaction [Glucose results in increased secretion of INS1 protein] (PMID 18669601)
- GCG protein promotes the reaction [imeglimin promotes the reaction [Glucose results in increased secretion of INS1 protein]] (PMID 36977210)
- isosteviol inhibits the reaction [Palmitic Acid promotes the reaction [Glucose results in increased secretion of GCG protein]] (PMID 22479612)
- Lithocholic Acid promotes the reaction [Glucose results in increased expression of GCG protein] (PMID 39695227)
- Palmitic Acid promotes the reaction [Glucose results in increased secretion of GCG protein] (PMID 22479612)
- [imeglimin co-treated with Glucose] results in increased expression of GCGR mRNA (PMID 34588186)
- [ebselen co-treated with Glucose] results in increased activity of GCK protein (PMID 23795780)
- Glucose inhibits the reaction [Alloxan results in decreased expression of GCK mRNA] (PMID 12137914)
- [lard co-treated with Cholesterol, Dietary co-treated with Dietary Sucrose co-treated with Fructose co-treated with Glucose co-treated with Herbicides] results in increased expression of GCK mRNA (PMID 37567420)
- [Glucose co-treated with gastrodin] affects the expression of GCLC mRNA (PMID 33764184)
- [Glucose co-treated with gastrodin] affects the expression of GCLM mRNA (PMID 33764184)
- [lard co-treated with Cholesterol, Dietary co-treated with Dietary Sucrose co-treated with Fructose co-treated with Glucose co-treated with 2,4-Dichlorophenoxyacetic Acid] results in increased expression of GCSAM mRNA (PMID 37567420)
- [lard co-treated with Cholesterol, Dietary co-treated with Dietary Sucrose co-treated with Fructose co-treated with Glucose co-treated with Glyphosate] results in increased expression of GDAP1L1 mRNA (PMID 37567420)
- [lard co-treated with Cholesterol, Dietary co-treated with Dietary Sucrose co-treated with Fructose co-treated with Glucose] results in decreased expression of GDF7 mRNA (PMID 37567420)
- [lard co-treated with Cholesterol, Dietary co-treated with Dietary Sucrose co-treated with Fructose co-treated with Glucose] results in decreased expression of GHRHR mRNA (PMID 37567420)
- [lard co-treated with Cholesterol, Dietary co-treated with Dietary Sucrose co-treated with Fructose co-treated with Glucose co-treated with Glyphosate] results in increased expression of GIMAP3 mRNA (PMID 37567420)
- GIP protein promotes the reaction [Glucose results in increased secretion of INS1 protein] (PMID 36977210)
- cyclopamine inhibits the reaction [[Oxygen deficiency co-treated with Glucose deficiency] results in increased expression of GLI1 mRNA] (PMID 27481074)
- cyclopamine inhibits the reaction [[Oxygen deficiency co-treated with Glucose deficiency] results in increased localization of GLI1 protein] (PMID 27481074)
- cyclopamine inhibits the reaction [polydatin promotes the reaction [[Oxygen deficiency co-treated with Glucose deficiency] results in increased expression of GLI1 mRNA]] (PMID 27481074)
- cyclopamine inhibits the reaction [polydatin promotes the reaction [[Oxygen deficiency co-treated with Glucose deficiency] results in increased localization of GLI1 protein]] (PMID 27481074)
- [Oxygen deficiency co-treated with Glucose deficiency] results in increased expression of GLI1 mRNA (PMID 27481074)
- [Oxygen deficiency co-treated with Glucose deficiency] results in increased localization of GLI1 protein (PMID 27481074)
- polydatin promotes the reaction [[Oxygen deficiency co-treated with Glucose deficiency] results in increased expression of GLI1 mRNA] (PMID 27481074)
- polydatin promotes the reaction [[Oxygen deficiency co-treated with Glucose deficiency] results in increased localization of GLI1 protein] (PMID 27481074)
- [lard co-treated with Cholesterol, Dietary co-treated with Dietary Sucrose co-treated with Fructose co-treated with Glucose co-treated with 2,4-Dichlorophenoxyacetic Acid] results in decreased expression of GLI2 mRNA (PMID 37567420)
- [lard co-treated with Cholesterol, Dietary co-treated with Dietary Sucrose co-treated with Fructose co-treated with Glucose co-treated with Glyphosate] results in increased expression of GLIPR1 mRNA (PMID 37567420)
- GLP1R protein affects the susceptibility to Glucose (PMID 36977210)
- imeglimin affects the reaction [GLP1R protein affects the susceptibility to Glucose] (PMID 36977210)
- [imeglimin co-treated with Glucose] results in increased expression of GLP1R mRNA (PMID 34588186)
- [lard co-treated with Cholesterol, Dietary co-treated with Dietary Sucrose co-treated with Fructose co-treated with Glucose co-treated with Glyphosate] results in decreased expression of GLT8D2 mRNA (PMID 37567420)
- [lard co-treated with Cholesterol, Dietary co-treated with Dietary Sucrose co-treated with Fructose co-treated with Glucose co-treated with 2,4-Dichlorophenoxyacetic Acid] results in increased expression of GNA15 mRNA (PMID 37567420)
- GNAI2 gene mutant form inhibits the reaction [[Glucose co-treated with Amino Acids] results in increased secretion of INS1 protein] (PMID 25205820)
- GNAI2 gene mutant form inhibits the reaction [Glucose results in increased secretion of INS1 protein] (PMID 25205820)
- GNAQ protein affects the reaction [Glucose results in increased secretion of INS1 protein] (PMID 37217659)
- GNAQ protein affects the reaction [Palmitic Acid promotes the reaction [Glucose results in increased secretion of INS1 protein]] (PMID 37217659)
- [lard co-treated with Cholesterol, Dietary co-treated with Dietary Sucrose co-treated with Fructose co-treated with Glucose] results in decreased expression of GNAT2 mRNA (PMID 37567420)
- fucoxanthin inhibits the reaction [Glucose results in increased expression of GNG2 mRNA] (PMID 33448797)
- [lard co-treated with Cholesterol, Dietary co-treated with Dietary Sucrose co-treated with Fructose co-treated with Glucose co-treated with 2,4-Dichlorophenoxyacetic Acid] results in decreased expression of GOLT1A mRNA (PMID 37567420)
- [lard co-treated with Cholesterol, Dietary co-treated with Dietary Sucrose co-treated with Fructose co-treated with Glucose co-treated with 2,4-Dichlorophenoxyacetic Acid] results in decreased expression of GP5 mRNA (PMID 37567420)
- [lard co-treated with Cholesterol, Dietary co-treated with Dietary Sucrose co-treated with Fructose co-treated with Glucose co-treated with 2,4-Dichlorophenoxyacetic Acid] results in increased expression of GP6 mRNA (PMID 37567420)
- [lard co-treated with Cholesterol, Dietary co-treated with Dietary Sucrose co-treated with Fructose co-treated with Glucose] results in decreased expression of GP9 mRNA (PMID 37567420)
- [lard co-treated with Cholesterol, Dietary co-treated with Dietary Sucrose co-treated with Fructose co-treated with Glucose co-treated with Herbicides] results in decreased expression of GPC5 mRNA (PMID 37567420)
- [Glucose co-treated with S 4048] results in increased expression of GPD2 mRNA (PMID 31974165)
- [GPD2 mutant form co-treated with Aminooxyacetic Acid] inhibits the reaction [Glucose results in increased secretion of INS1 protein] (PMID 10199125, 10464266)
- GPD2 protein inhibits the reaction [Glucose results in increased abundance of alpha-glycerophosphoric acid] (PMID 31974165)
